(4R,5R)-4,5-dihydroxycyclohex-2-ene-1-carbonyl-CoA (cpd38587) in ModelSEED biochemistry

formula C28H40N7O19P3S, charge -4; SMILES CC(C)(COP(=O)([O-])OP(=O)([O-])OC[C@H]1O[C@@H](n2cnc3c(N)ncnc32)[C@H](O)[C@@H]1OP(=O)([O-])[O-])[C@@H](O)C(=O)NCCC(=O)NCCSC(=O)C1C=C[C@@H](O)[C@H](O)C1; InChIKey MWLPXLFXDOZBTP-FBXVULCTSA-J

MetaCyc CPD-22105; ChEBI 144824

Consumed in:
- NADP + (4R,5R)-4,5-dihydroxycyclohex-2-ene-1-carbonyl-CoA <=> NADPH + H+ + (3R,4R)-3,4-dihydroxycyclohexa-1,5-diene-1-carbonyl-CoA (rxn55084)
- (4R,5R)-4,5-dihydroxycyclohex-2-ene-1-carbonyl-CoA => H2O + (5R)-5-hydroxycyclohexa-1,3-diene-1-carbonyl-CoA (rxn60345)